MNXR112286: S-adenosyl-L-methionine:(S)-corytuberine N-methyltransferase

Reaction: S-adenosyl-L-homocysteine + magnoflorine = S-adenosyl-L-methionine + (S)-corytuberine
Mass and charge balanced.
EC numbers: 2.1.1.-; 2.1.1.337 (reticuline N-methyltransferase)

The same reaction in each source database:
- KEGG R08791 (S-adenosyl-L-methionine:(S)-corytuberine N-methyltransferase): (S)-Corytuberine + S-Adenosyl-L-methionine <=> Magnoflorine + S-Adenosyl-L-homocysteine
- MetaCyc RXN-9315: S-adenosyl-L-methionine + (S)-corytuberine => S-adenosyl-L-homocysteine + (S)-magnoflorine + H+
- Rhea 51524: (S)-corytuberine + S-adenosyl-L-methionine = magnoflorine + S-adenosyl-L-homocysteine
- ModelSEED rxn14200 (S-adenosyl-L-methionine:(S)-corytuberine N-methyltransferase; R08791): S-Adenosyl-L-methionine + (S)-Corytuberine = S-Adenosyl-homocysteine + H+ + Magnoflorine
